Relations of Homo sapiens 3-oxodocosanoyl-CoA in Recon X, through Pathway Commons
These relations were computed from reaction records, so a cited paper may support only one of the underlying steps.

3-oxodocosanoyl-CoA is produced from 3-hydroxydocosanoyl-CoA [PMID 10479480]; icosanoyl-CoA [PMID 10479480]; malonyl-CoA(5-) [PMID 10479480].
3-oxodocosanoyl-CoA is used to produce 3-hydroxydocosanoyl-CoA [PMID 10479480].